EC 2.7.11.17: Ca2+/calmodulin-dependent protein kinase (BRENDA) (part 5 of 17)

Substrates and products (continued):
- ATP + syntide-2 peptide -> phosphorlyated syntide-2 peptide (syntide-2 peptide is L-prolyl-L-leucyl-L-alanyl-L-arginyl-L-threonyl-L-leucyl-L-seryl-L-valyl-L-alanylglycyl-L-leucyl-L-prolylglycyl-L-lysyl-L-lysine); Nicotiana tabacum [Ma 2004]
- ATP + syntide2 -> ADP + phosphorylated syntide2 (Ca2+-independent autonomous activity after Thr286 autophosphorylation is25% of maximal stimulated activity); Mus musculus [Coultrap 2010]
- ATP + tau peptide 408-420 -> ADP + phosphorylated tau peptide 408-420 (recombinant substrate expressed in Escherichia coli, phosphorylation at Ser416 by CaM kinase II, no activity with the peptide by CDK5, EC 2.7.11.22, and casein kinase II, EC 2.7.11.26); Homo sapiens, Rattus norvegicus [Yamamoto 2005]
- ATP + tau protein -> ADP + phosphorylated tau protein (recombinant substrate expressed in Escherichia coli, determination of phosphorylation sites, phosphorylation at Ser416 by CaM kinase II, tau is also a substrate for CDK5, EC 2.7.11.22, and casein kinase II, EC 2.7.11.26); Homo sapiens, Rattus norvegicus [Yamamoto 2005]
- ATP + tubulin -> ?; Rattus norvegicus [Schanen 1992]
- ATP + tubulin -> ? (rat brain); Rattus norvegicus [Schulman 1985]
- ATP + type alpha cytosolic phospholipase A2 -> ADP + phosphorylated type alpha cytosolic phospholipase A2 (CaMK regulates the type alpha cytosolic phospholipase A2 via phosphorylation at Ser515); Homo sapiens [Shimizu 2008]
- ATP + vimentin -> ? (rat brain); Rattus norvegicus [Schulman 1985]
- ATP + vimentin -> ADP + phosphorylated vimentin (specific phosphorylation by CaMKII at Ser82, wild-type vimentin protein and a construct of a vimentin peptide containing Ser82 fused to the NMDA receptor 2B subunit, an interaction partner of CaMKII); Homo sapiens [Tsui 2005]
- ATP + voltage-gated calcium channel beta1b subunit -> ADP + phosphorylated voltage-gated calcium channel beta1b subunit; Rattus norvegicus [Grueter 2008]
- ATP + voltage-gated calcium channel beta2a subunit -> ADP + phosphorylated voltage-gated calcium channel beta2a subunit (CaMKII phosphorylates at Thr498); Rattus norvegicus [Grueter 2008]
- ATP + voltage-gated calcium channel beta3 subunit -> ADP + phosphorylated voltage-gated calcium channel beta3 subunit; Rattus norvegicus [Grueter 2008]
- ATP + voltage-gated calcium channel beta4 subunit -> ADP + phosphorylated voltage-gated calcium channel beta4 subunit; Rattus norvegicus [Grueter 2008]
- ATP + YLRRRLSDSNF -> ADP + ? (synapsin site I-derived peptide substrate); Rattus norvegicus [Nishimura 2003]
- CaM kinase II is strongly phosphorylated by protein kinase A PKA, EC 2.7.11.11, in electrocyte membranes, the activated CaM kinase II 2fold activates the Ca2+ pump and ATPase in the membranes, overview; products: (not stated); Electrophorus electricus [Valverde 2005]
- CaMK activity is required for efficient induction of osteoclast differentiation and bone resorption by receptor activator of nuclear factor kappa B ligand, RANKL, overview; products: (not stated); Mus musculus, Mus musculus C57/Bl [Ang 2007]

Cofactors:
- 3-phosphoinositide (enzyme is dependent on); Mus musculus [Boeckmann 2003]
- ATP; eukaryota, Mammalia, Physarum polycephalum, Drosophila melanogaster, Rattus norvegicus, Homo sapiens, Mus musculus, Sus scrofa, Oryctolagus cuniculus, Xenopus laevis, Arabidopsis thaliana, Electrophorus electricus, Funaria hygrometrica, Nicotiana tabacum, Gallus gallus, Cavia porcellus, Medicago truncatula [Hunter 1995, Kemp 1994, Kemp 1991, Nakamura 2005, Yamauchi 2005, Toscano 2005, Rodriguez-Mora 2005a, Zhang 2004, Saneyoshi 2003, Pan 2005, Rodriguez-Mora 2005b, Ishikawa 2003, Song 2004, Takemoto-Kimura 2003, Oh 2004, Christodoulou 2004, Anderson 2004, Chow 2005, Valverde 2005, Robison 2005, Tsui 2005, D'Souza 2003, Nishimura 2003, Yamagata 2004, Yamamoto 2005]
- ATP; further papers [Mehren 2004, Schmitt 2005, Hudmon 2005, Li 2005, Zhen 2004, von Hertzen 2005, Fang 2005, Ma 2004, Xu 2004, Perry 2007, Robison 2007, Li 2006, Takeda 2007, Maier 2007, Mattiazzi 2007, Tsui 2006, Ang 2007, Wagner 2006, Calderilla-Barbosa 2006, Uboha 2007, Ishiguro 2006, Ishiguro 2007, Takemoto-Kimura 2007, Slonimsky 2006, Said 2008]
- ATP; further papers [Chen 2008, Gangopadhyay 2008, Grueter 2008, Ishida 2008, Wang 2008a, Si 2008, Grant 2008, Shimizu 2008, Bossuyt 2008, Matsumoto 2008a, Gaines 2008, Masaoka 2008, Wang 2008b, Perez-Garcia 2008, Suzuki 2008, Wang 2008c, Mizutani 2008, Houston 2008, Backs 2008, Saneyoshi 2008, Sanchez-Blazquez 2008, Vibert 2008, Skibinska-Kijek 2008, Jiang 2008, Deguchi 2008]
- ATP; further papers [Aiba 2010, Monteiro 2008, Luo 2008, Chen 2009, Matsumoto 2008b, Naz 2016a, Medvedev 2014, Fischer 2013, Magupalli 2013, Bele 2016, Miller 2013, Kool 2016]
- ATP (dependent on); Candida albicans [Dhillon 2003]
- ATP (the ATP-binding site is influenced by the autoinhibitory conformation); Mammalia [Johnson 1996]
- Calmodulin (CaV2.1(18481964) contains an IQ-like motif as part of a bipartite regulatory site that is important for CaM-induced facilitation and inactivation of CaV2.1 channels. IQ-like motifs bind CaM. CaM is not required for CaMKII binding to Ca2+channels); Homo sapiens [Magupalli 2013]
- Calmodulin (a ubiquitous Ca2+-sensing protein called calmodulin (CaM), which contains four EF-hand Ca2+-binding motifs, undergoes conformational change upon Ca2+-binding, and the resulting Ca2+/CaM complex regulates a number of effector proteins including Ca2+/CaM-dependent protein kinases (Ca2+/CaMKs)); Neurospora crassa [Kumar 2014]
- Calmodulin (after autophosphorylation, the enzyme is active in the absence of Ca2+/calmodulin and even in the presence of EGTA); Gallus gallus [Ikebe 1990]
- Calmodulin (binding required for activity); eukaryota, Mammalia [Hunter 1995, Kemp 1994, Johnson 1996, Kemp 1991]
- Calmodulin (calcium-calmodulin dependent signalling via Ca2+ leads to activation of CAMKIV autoinhibition); Homo sapiens [Naz 2016a]
- Calmodulin (dependent on); Rattus norvegicus, Homo sapiens, Oryctolagus cuniculus, Gallus gallus, Mus musculus, Cavia porcellus [Said 2008, Chen 2008, Gangopadhyay 2008, Grueter 2008, Ishida 2008, Wang 2008a, Si 2008, Yousif 2008, Grant 2008, Shimizu 2008, Bossuyt 2008, Taschner 2008, Matsumoto 2008a, Gaines 2008, Masaoka 2008, Wang 2008b, Suzuki 2008, Wang 2008c, Mizutani 2008, Lo Iacono 2008, Backs 2008, Saneyoshi 2008, Sanchez-Blazquez 2008, Vibert 2008, Skibinska-Kijek 2008]
- Calmodulin (dependent on); further papers [Zhang 2008, Jiang 2008]
- Calmodulin (dependent on, 2 mM CaCl2 plus 0.001 mM calmodulin induce 69.2% activation of CaMKIV activity); Gallus gallus [Perez-Garcia 2008]
- Calmodulin (each kinase subunit is activated separately by direct binding of Ca2+/CaM, which can also induce intra-holoenzyme inter-subunit Thr286 autophosphorylation); Rattus norvegicus [Coultrap 2014]
- Calmodulin (not); Rattus norvegicus [Schanen 1992]
- Calmodulin (required); Homo sapiens [Fischer 2013]
- Calmodulin (required, calcium-dependent CaM binding overrides the effects of autophosphorylation and activates the protein); Medicago truncatula [Miller 2013]
- Calmodulin (requirement); Rattus norvegicus, Aplysia californica, Bos taurus, Gallus gallus [Schulman 1985, Baudier 1987, Scott-Woo 1988, Ngai 1984, Ngai 1985, Ikebe 1990]
- Calmodulin (substrate activation, but not autophosphorylation is dependent on calmodulin); Rattus norvegicus [Houston 2008]

References:
[Boeckmann 2003] Boeckmann, B.; Bairoch, A.; Apweiler, R.; Blatter, M.C.; Estreicher, A.; Gasteiger, E.; Martin M.J.; Michoud, K.; O'Donovan, C.; Phan, I.; Pilbout, S.; Schneider, M. The SWISS-PROT protein knowledgebase and its supplement TrEMBL (2003), Nucleic Acids Res., 31, 365-370.
[Schulman 1985] Schulman, H.; Kuret, J.; Bennett Jefferson, A.; Nose, P.S.; Spitzer, K.H. Ca2+/calmodulin-dependent microtubule-associated protein 2 kinase: broad substrate specificity and multifunctional potential in diverse tissues (1985), Biochemistry, 24, 5320-5327.
[Schanen 1992] Schanen, N.C.; Landreth, G. Isolation and characterization of microtubule-associated protein 2 (MAP2) kinase from rat brain (1992), Mol. Brain Res., 14, 43-50.
[Baudier 1987] Baudier, J.; Cole, R.D. Phosphorylation of tau proteins to a state like that in Alzheimers brain is catalyzed by a calcium/calmodulin-dependent kinase and modulated by phospholipids (1987), J. Biol. Chem., 262, 17577-17583.
[Hunter 1995] Hunter, T. Protein kinases and phosphatases: the yin and yang of protein phosphorylation and signaling (1995), Cell, 80, 225-236.
[Kemp 1994] Kemp, B.E.; Parker, M.W.; Hu, S.; Tiganis, T.; House, C. Substrate and pseudosubstrate interactions with protein kinases: determinants of specificity (1994), Trends Biochem. Sci., 19, 440-444.
[Johnson 1996] Johnson, L.N.; Noble, M.E.M.; Owen, D.J. Active and inactive protein kinases: structural basis for regulation (1996), Cell, 85, 149-158.
[Kemp 1991] Kemp, B.E.; Pearson, R.B.; House, M. Pseudosubstrate-based peptide inhibitors (1991), Methods Enzymol., 201, 287-304.
[Scott-Woo 1988] Scott-Woo, G.C.; Walsh, M.P. Autophosphorylation of smooth-muscle caldesmon (1988), Biochem. J., 252, 463-472.
[Ngai 1984] Ngai, P.K.; Walsh, M.P. Inhibition of smooth muscle actin-activated myosin Mg2+-ATPase activity by caldesmon (1984), J. Biol. Chem., 259, 13656-13659.
[Ngai 1985] Ngai, P.K.; Walsh, M.P. Properties of caldesmon isolated from chicken gizzard (1985), Biochem. J., 230, 695-707.
[Ikebe 1990] Ikebe, M.; Reardon, S.; Scott-Woo, G.C.; Zhou, Z.; Koda, Y. Purification and characterization of calmodulin-dependent multifunctional protein kinase from smooth muscle: isolation of caldesmon kinase (1990), Biochemistry, 29, 11242-11248.
[Nakamura 2005] Nakamura, A.; Hanyuda, Y.; Okagaki, T.; Takagi, T.; Kohama, K. A calmodulin-dependent protein kinase from lower eukaryote Physarum polycephalum (2005), Biochem. Biophys. Res. Commun., 328, 838-844.
[Yamauchi 2005] Yamauchi, T. Neuronal Ca2+/calmodulin-dependent protein kinase II - discovery, progress in a quarter of a century, and perspective: implication for learning and memory (2005), Biol. Pharm. Bull., 28, 1342-1354.
[Toscano 2005] Toscano, C.D.; O'Callaghan, J.P.; Guilarte, T.R. Calcium/calmodulin-dependent protein kinase II activity and expression are altered in the hippocampus of Pb2+-exposed rats (2005), Brain Res., 1044, 51-58.
[Rodriguez-Mora 2005a] Rodriguez-Mora, O.G.; LaHair, M.M.; McCubrey, J.A.; Franklin, R.A. Calcium/calmodulin-dependent kinase I and calcium/calmodulin-dependent kinase kinase participate in the control of cell cycle progression in MCF-7 human breast cancer cells (2005), Cancer Res., 65, 5408-5416.
[Zhang 2004] Zhang, T.; Brown, J.H. Role of Ca2+/calmodulin-dependent protein kinase II in cardiac hypertrophy and heart failure (2004), Cardiovasc. Res., 63, 476-486.
[Saneyoshi 2003] Saneyoshi, T.; Kume, S.; Mikoshiba, K. Calcium/calmodulin-dependent protein kinase I in Xenopus laevis (2003), Comp. Biochem. Physiol. B, 134B, 499-507.
[Pan 2005] Pan, F.; Means, A.R.; Liu, J.O. Calmodulin-dependent protein kinase IV regulates nuclear export of Cabin1 during T-cell activation (2005), EMBO J., 24, 2104-2113.
[Rodriguez-Mora 2005b] Rodriguez-Mora, O.; LaHair, M.M.; Howe, C.J.; McCubrey, J.A.; Franklin, R.A. Calcium/calmodulin-dependent protein kinases as potential targets in cancer therapy (2005), Expert Opin. Ther. Targets, 9, 791-808.
[Ishikawa 2003] Ishikawa, Y.; Tokumitsu, H.; Inuzuka, H.; Murata-Hori, M.; Hosoya, H.; Kobayashi, R. Identification and characterization of novel components of a Ca2+/calmodulin-dependent protein kinase cascade in HeLa cells (2003), FEBS Lett., 550, 57-63.
[Song 2004] Song, T.; Hatano, N.; Horii, M.; Tokumitsu, H.; Yamaguchi, F.; Tokuda, M.; Watanabe, Y. Calcium/calmodulin-dependent protein kinase I inhibits neuronal nitric-oxide synthase activity through serine 741 phosphorylation (2004), FEBS Lett., 570, 133-137.
[Takemoto-Kimura 2003] Takemoto-Kimura, S.; Terai, H.; Takamoto, M.; Ohmae, S.; Kikumura, S.; Segi, E.; Arakawa, Y.; Furuyashiki, T.; Narumiya, S.; Bito, H. Molecular cloning and characterization of CLICK-III/CaMKIg, a novel membrane-anchored neuronal Ca2+/calmodulin-dependent protein kinase (CaMK) (2003), J. Biol. Chem., 278, 18597-18605.
[Oh 2004] Oh, J.S.; Manzerra, P.; Kennedy, M.B. Regulation of the neuron-specific Ras GTPase-activating protein, synGAP, by Ca2+/calmodulin-dependent protein kinase II (2004), J. Biol. Chem., 279, 17980-17988.
[Christodoulou 2004] Christodoulou, J.; Malmendal, A.; Harper, J.F.; Chazin, W.J. Evidence for differing roles for each lobe of the calmodulin-like domain in a calcium-dependent protein kinase (2004), J. Biol. Chem., 279, 29092-29100.
[Anderson 2004] Anderson, K.A.; Noeldner, P.K.; Reece, K.; Wadzinski, B.E.; Means, A.R. Regulation and function of the calcium/calmodulin-dependent protein kinase IV/protein serine/threonine phosphatase 2A signaling complex (2004), J. Biol. Chem., 279, 31708-31716.
[Chow 2005] Chow, F.A.; Anderson, K.A.; Noeldner, P.K.; Means, A.R. The autonomous activity of calcium/calmodulin-dependent protein kinase IV is required for its role in transcription (2005), J. Biol. Chem., 280, 20530-20538.
[Valverde 2005] Valverde, R.H.; Tortelote, G.G.; Lemos, T.; Mintz, E.; Vieyra, A. Ca2+/calmodulin-dependent protein kinase II is an essential mediator in the coordinated regulation of electrocyte Ca2+-ATPase by calmodulin and protein kinase A (2005), J. Biol. Chem., 280, 30611-30618.
[Robison 2005] Robison, A.J.; Bass, M.A.; Jiao, Y.; MacMillan, L.B.; Carmody, L.C.; Bartlett, R.K.; Colbran, R.J. Multivalent interactions of calcium/calmodulin-dependent protein kinase II with the postsynaptic density proteins NR2B, densin-180, and alpha-actinin-2 (2005), J. Biol. Chem., 280, 35329-35336.
[Tsui 2005] Tsui, J.; Inagaki, M.; Schulman, H. Calcium/calmodulin-dependent protein kinase II (CaMKII) localization acts in concert with substrate targeting to create spatial restriction for phosphorylation (2005), J. Biol. Chem., 280, 9210-9216.
[D'Souza 2003] D'Souza, J.S.; Johri, M.M. Purification and characterization of a Ca2+-dependent/calmodulin-stimulated protein kinase from moss chloronema cells (2003), J. Biosci., 28, 223-233.
[Nishimura 2003] Nishimura, H.; Sakagami, H.; Uezu, A.; Fukunaga, K.; Watanabe, M.; Kondo, H. Cloning, characterization and expression of two alternatively splicing isoforms of Ca2+/calmodulin-dependent protein kinase Ig in the rat brain (2003), J. Neurochem., 85, 1216-1227.
[Yamagata 2004] Yamagata, Y.; Obata, K. Ca2+/calmodulin-dependent protein kinase II is reversibly autophosphorylated, inactivated and made sedimentable by acute neuronal excitation in rats in vivo (2004), J. Neurochem., 91, 745-754.
[Yamamoto 2005] Yamamoto, H.; Hiragami, Y.; Murayama, M.; Ishizuka, K.; Kawahara, M.; Takashima, A. Phosphorylation of tau at serine 416 by Ca2+/calmodulin-dependent protein kinase II in neuronal soma in brain (2005), J. Neurochem., 94, 1438-1447.
[Mehren 2004] Mehren, J.E.; Griffith, L.C. Calcium-independent calcium/calmodulin-dependent protein kinase II in the adult Drosophila CNS enhances the training of pheromonal cues (2004), J. Neurosci., 24, 10584-10593.
[Schmitt 2005] Schmitt, J.M.; Guire, E.S.; Saneyoshi, T.; Soderling, T.R. Calmodulin-dependent kinase kinase/calmodulin kinase I activity gates extracellular-regulated kinase-dependent long-term potentiation (2005), J. Neurosci., 25, 1281-1290.
[Hudmon 2005] Hudmon, A.; Lebel, E.; Roy, H.; Sik, A.; Schulman, H.; Waxham, M.N.; De Koninck, P. A mechanism for Ca2+/calmodulin-dependent protein kinase II clustering at synaptic and nonsynaptic sites based on self-association (2005), J. Neurosci., 25, 6971-6983.
[Li 2005] Li, H.; Aluko, R.E. Kinetics of the inhibition of calcium/calmodulin-dependent protein kinase II by pea protein-derived peptides (2005), J. Nutr. Biochem., 16, 656-662.
[Dhillon 2003] Dhillon, N.K.; Sharma, S.; Khuller, G.K. Biochemical characterization of Ca2+/calmodulin dependent protein kinase from Candida albicans (2003), Mol. Cell. Biochem., 252, 183-191.
[Zhen 2004] Zhen, X.; Goswami, S.; Abdali, S.A.; Gil, M.; Bakshi, K.; Friedman, E. Regulation of cyclin-dependent kinase 5 and calcium/calmodulin-dependent protein kinase II by phosphatidylinositol-linked dopamine receptor in rat brain (2004), Mol. Pharmacol., 66, 1500-1507.
[von Hertzen 2005] von Hertzen, L.S.; Giese, K.P. alpha-Isoform of Ca2+/calmodulin-dependent kinase II autophosphorylation is required for memory consolidation-specific transcription (2005), NeuroReport, 16, 1411-1414.
[Fang 2005] Fang, L.; Wu, J.; Zhang, X.; Lin, Q.; Willis, W.D. Calcium/calmodulin dependent protein kinase II regulates the phosphorylation of cyclic AMP-responsive element-binding protein of spinal cord in rats following noxious stimulation (2005), Neurosci. Lett., 374, 1-4.
[Ma 2004] Ma, L.; Liang, S.; Jones, R.L.; Lu, Y.T. Characterization of a novel calcium/calmodulin-dependent protein kinase from tobacco (2004), Plant Physiol., 135, 1280-1293.
[Xu 2004] Xu, G.Y.; Huang, L.Y. Ca2+/calmodulin-dependent protein kinase II potentiates ATP responses by promoting trafficking of P2X receptors (2004), Proc. Natl. Acad. Sci. USA, 101, 11868-11873.
[Perry 2007] Perry, C.; Le, H.; Grichtchenko, I.I. ANG II and calmodulin/CaMKII regulate surface expression and functional activity of NBCe1 via separate means (2007), Am. J. Physiol. Renal Physiol., 293, F68-F77.
[Robison 2007] Robison, A.J.; Winder, D.G.; Colbran, R.J.; Bartlett, R.K. Oxidation of calmodulin alters activation and regulation of CaMKII (2007), Biochem. Biophys. Res. Commun., 356, 97-101.
[Li 2006] Li, B.; Dedman, J.R.; Kaetzel, M.A. Nuclear Ca2+/calmodulin-dependent protein kinase II in the murine heart (2006), Biochim. Biophys. Acta, 1763, 1275-1281.
[Takeda 2007] Takeda, H.; Kitaoka, Y.; Hayashi, Y.; Kumai, T.; Munemasa, Y.; Fujino, H.; Kobayashi, S.; Ueno, S. Calcium/calmodulin-dependent protein kinase II regulates the phosphorylation of CREB in NMDA-induced retinal neurotoxicity (2007), Brain Res., 1184, 306-3015.
[Maier 2007] Maier, L.S.; Bers, D.M. Role of Ca2+/calmodulin-dependent protein kinase (CaMK) in excitation-contraction coupling in the heart (2007), Cardiovasc. Res., 73, 631-640.
[Mattiazzi 2007] Mattiazzi, A.; Vittone, L.; Mundina-Weilenmann, C. Ca2+/calmodulin-dependent protein kinase: a key component in the contractile recovery from acidosis (2007), Cardiovasc. Res., 73, 648-656.
[Tsui 2006] Tsui, J.; Malenka, R.C. Substrate localization creates specificity in calcium/calmodulin-dependent protein kinase II signaling at synapses (2006), J. Biol. Chem., 281, 13794-13804.
[Ang 2007] Ang, E.S.; Zhang, P.; Steer, J.H.; Tan, J.W.; Yip, K.; Zheng, M.H.; Joyce, D.A.; Xu, J. Calcium/calmodulin-dependent kinase activity is required for efficient induction of osteoclast differentiation and bone resorption by receptor activator of nuclear factor kappa B ligand (RANKL) (2007), J. Cell. Physiol., 212, 787-795.
[Wagner 2006] Wagner, S.; Dybkova, N.; Rasenack, E.C.; Jacobshagen, C.; Fabritz, L.; Kirchhof, P.; Maier, S.K.; Zhang, T.; Hasenfuss, G.; Brown, J.H.; Bers, D.M.; Maier, L.S. Ca2+/calmodulin-dependent protein kinase II regulates cardiac Na+ channels (2006), J. Clin. Invest., 116, 3127-3138.
[Calderilla-Barbosa 2006] Calderilla-Barbosa, L.; Ortega, A.; Cisneros, B. Phosphorylation of dystrophin Dp71d by Ca2+/calmodulin-dependent protein kinase II modulates the Dp71d nuclear localization in PC12 cells (2006), J. Neurochem., 98, 713-722.
[Uboha 2007] Uboha, N.V.; Flajolet, M.; Nairn, A.C.; Picciotto, M.R. A calcium- and calmodulin-dependent kinase Ialpha/microtubule affinity regulating kinase 2 signaling cascade mediates calcium-dependent neurite outgrowth (2007), J. Neurosci., 27, 4413-4423.
[Ishiguro 2006] Ishiguro, K.; Green, T.; Rapley, J.; Wachtel, H.; Giallourakis, C.; Landry, A.; Cao, Z.; Lu, N.; Takafumi, A.; Goto, H.; Daly, M.J.; Xavier, R.J. Ca2+/calmodulin-dependent protein kinase II is a modulator of CARMA1-mediated NF-kappaB activation (2006), Mol. Cell. Biol., 26, 5497-5508.
[Ishiguro 2007] Ishiguro, K.; Ando, T.; Goto, H.; Xavier, R. Bcl10 is phosphorylated on Ser138 by Ca2+/calmodulin-dependent protein kinase II (2007), Mol. Immunol., 44, 2095-2100.
[Takemoto-Kimura 2007] Takemoto-Kimura, S.; Ageta-Ishihara, N.; Nonaka, M.; Adachi-Morishima, A.; Mano, T.; Okamura, M.; Fujii, H.; Fuse, T.; Hoshino, M.; Suzuki, S.; Kojima, M.; Mishina, M.; Okuno, H.; Bito, H. Regulation of dendritogenesis via a lipid-raft-associated Ca2+/calmodulin-dependent protein kinase CLICK-III/CaMKIgamma (2007), Neuron, 54, 755-770.
[Slonimsky 2006] Slonimsky, J.D.; Mattaliano, M.D.; Moon, J.I.; Griffith, L.C.; Birren, S.J. Role for calcium/calmodulin-dependent protein kinase II in the p75-mediated regulation of sympathetic cholinergic transmission (2006), Proc. Natl. Acad. Sci. USA, 103, 2915-2919.
[Said 2008] Said, M.; Becerra, R.; Palomeque, J.; Rinaldi, G.; Kaetzel, M.A.; Diaz-Sylvester, P.L.; Copello, J.A.; Dedman, J.R.; Mundina-Weilenmann, C.; Vittone, L.; Mattiazzi, A. Increased intracellular Ca2+ and SR Ca2+ load contribute to arrhythmias after acidosis in rat heart. Role of Ca2+/calmodulin-dependent protein kinase II (2008), Am. J. Physiol. Heart Circ. Physiol., 295, H1669-H1683.
[Chen 2008] Chen, G.D.; Peng, M.L.; Wang, P.Y.; Lee, S.D.; Chang, H.M.; Pan, S.F.; Chen, M.J.; Tung, K.C.; Lai, C.Y.; Lin, T.B. Calcium/calmodulin-dependent kinase II mediates NO-elicited PKG activation to participate in spinal reflex potentiation in anesthetized rats (2008), Am. J. Physiol. Regul. Integr. Comp. Physiol., 294, R487-R493.
[Gangopadhyay 2008] Gangopadhyay, S.S.; Gallant, C.; Sundberg, E.J.; Lane, W.S.; Morgan, K.G. Regulation of Ca2+/calmodulin kinase II by a small C-terminal domain phosphatase (2008), Biochem. J., 412, 507-516.
[Grueter 2008] Grueter, C.E.; Abiria, S.A.; Wu, Y.; Anderson, M.E.; Colbran, R.J. Differential regulated interactions of calcium/calmodulin-dependent protein kinase II with isoforms of voltage-gated calcium channel beta subunits (2008), Biochemistry, 47, 1760-1767.
[Ishida 2008] Ishida, A.; Sueyoshi, N.; Shigeri, Y.; Kameshita, I. Negative regulation of multifunctional Ca2+/calmodulin-dependent protein kinases: physiological and pharmacological significance of protein phosphatases (2008), Br. J. Pharmacol., 154, 729-740.
[Wang 2008a] Wang, P.; Wang, W.P.; Sun-Zhang, W.P.; Wang, H.X.; Yan-Lou, H.X.; Fan, Y.H. Impaired spatial learning related with decreased expression of calcium/calmodulin-dependent protein kinase IIalpha and cAMP-response element binding protein in the pentylenetetrazol-kindled rats (2008), Brain Res., 1238, 108-117.
[Si 2008] Si, J.; Collins, S.J. Activated Ca2+/calmodulin-dependent protein kinase IIgamma is a critical regulator of myeloid leukemia cell proliferation (2008), Cancer Res., 68, 3733-3742.
[Yousif 2008] Yousif, M.H.; Akhtar, S.; Walther, T.; Benter, I.F. Role of Ca2+/calmodulin-dependent protein kinase II in development of vascular dysfunction in diabetic rats with hypertension (2008), Cell Biochem. Funct., 26, 256-263.
[Grant 2008] Grant, P.A.; Best, S.L.; Sanmugalingam, N.; Alessio, R.; Jama, A.M.; Toeroek, K. A two-state model for Ca2+/CaM-dependent protein kinase II (alphaCaMKII) in response to persistent Ca2+ stimulation in hippocampal neurons (2008), Cell Calcium, 44, 465-478.
[Shimizu 2008] Shimizu, M.; Nakamura, H.; Hirabayashi, T.; Suganami, A.; Tamura, Y.; Murayama, T. Ser515 phosphorylation-independent regulation of cytosolic phospholipase A2alpha (cPLA2alpha) by calmodulin-dependent protein kinase: possible interaction with catalytic domain A of cPLA2alpha (2008), Cell. Signal., 20, 815-824.
[Bossuyt 2008] Bossuyt, J.; Helmstadter, K.; Wu, X.; Clements-Jewery, H.; Haworth, R.S.; Avkiran, M.; Martin, J.L.; Pogwizd, S.M.; Bers, D.M. Ca2+/calmodulin-dependent protein kinase IIdelta and protein kinase D overexpression reinforce the histone deacetylase 5 redistribution in heart failure (2008), Circ. Res., 102, 695-702.
[Taschner 2008] Taschner, M.J.; Rafigh, M.; Lampert, F.; Schnaiter, S.; Hartmann, C. Ca2+/calmodulin-dependent kinase II signaling causes skeletal overgrowth and premature chondrocyte maturation (2008), Dev. Biol., 317, 132-146.
[Matsumoto 2008a] Matsumoto, K.; Murao, K.; Imachi, H.; Nishiuchi, T.; Cao, W.; Yu, X.; Li, J.; Ahmed, R.A.; Iwama, H.; Kobayashi, R.; Tokumitsu, H.; Ishida, T. The role of calcium/calmodulin-dependent protein kinase cascade on MIP-1alpha gene expression of ATL cells (2008), Exp. Hematol., 36, 390-400.
[Gaines 2008] Gaines, P.; Lamoureux, J.; Marisetty, A.; Chi, J.; Berliner, N. A cascade of Ca(2+)/calmodulin-dependent protein kinases regulates the differentiation and functional activation of murine neutrophils (2008), Exp. Hematol., 36, 832-844.
[Masaoka 2008] Masaoka, T.; Nishi, M.; Ryo, A.; Endo, Y.; Sawasaki, T. The wheat germ cell-free based screening of protein substrates of calcium/calmodulin-dependent protein kinase II delta (2008), FEBS Lett., 582, 1795-1801.
[Wang 2008b] Wang, Y.; Tandan, S.; Cheng, J.; Yang, C.; Nguyen, L.; Sugianto, J.; Johnstone, J.L.; Sun, Y.; Hill, J.A. Ca2+/calmodulin-dependent protein kinase II-dependent remodeling of Ca2+ current in pressure overload heart failure (2008), J. Biol. Chem., 283, 25524-25532.
[Perez-Garcia 2008] Perez-Garcia, M.J.; Gou-Fabregas, M.; de Pablo, Y.; Llovera, M.; Comella, J.X.; Soler, R.M. Neuroprotection by neurotrophic factors and membrane depolarization is regulated by calmodulin kinase IV (2008), J. Biol. Chem., 283, 4133-4144.
[Suzuki 2008] Suzuki, T.; Du, F.; Tian, Q.B.; Zhang, J.; Endo, S. Ca2+/calmodulin-dependent protein kinase IIalpha clusters are associated with stable lipid rafts and their formation traps PSD-95 (2008), J. Neurochem., 104, 596-610.
[Wang 2008c] Wang, H.; Wu, L.J.; Zhang, F.; Zhuo, M. Roles of calcium-stimulated adenylyl cyclase and calmodulin-dependent protein kinase IV in the regulation of FMRP by group I metabotropic glutamate receptors (2008), J. Neurosci., 28, 4385-4397.
[Mizutani 2008] Mizutani, A.; Kuroda, Y.; Futatsugi, A.; Furuichi, T.; Mikoshiba, K. Phosphorylation of Homer3 by calcium/calmodulin-dependent kinase II regulates a coupling state of its target molecules in Purkinje cells (2008), J. Neurosci., 28, 5369-5382.
[Lo Iacono 2008] Lo Iacono, L.; Gross, C. Alpha-Ca2+/calmodulin-dependent protein kinase II contributes to the developmental programming of anxiety in serotonin receptor 1A knock-out mice (2008), J. Neurosci., 28, 6250-6257.
[Houston 2008] Houston, C.M.; Hosie, A.M.; Smart, T.G. Distinct regulation of beta2 and beta3 subunit-containing cerebellar synaptic GABAA receptors by calcium/calmodulin-dependent protein kinase II (2008), J. Neurosci., 28, 7574-7584.
[Backs 2008] Backs, J.; Backs, T.; Bezprozvannaya, S.; McKinsey, T.A.; Olson, E.N. Histone deacetylase 5 acquires calcium/calmodulin-dependent kinase II responsiveness by oligomerization with histone deacetylase 4 (2008), Mol. Cell. Biol., 28, 3437-3445.
[Saneyoshi 2008] Saneyoshi, T.; Wayman, G.; Fortin, D.; Davare, M.; Hoshi, N.; Nozaki, N.; Natsume, T.; Soderling, T.R. Activity-dependent synaptogenesis: regulation by a CaM-kinase kinase/CaM-kinase I/betaPIX signaling complex (2008), Neuron, 57, 94-107.
[Sanchez-Blazquez 2008] Sanchez-Blazquez, P.; Rodriguez-Munoz, M.; Montero, C.; de la Torre-Madrid, E.; Garzon, J. Calcium/calmodulin-dependent protein kinase II supports morphine antinociceptive tolerance by phosphorylation of glycosylated phosducin-like protein (2008), Neuropharmacology, 54, 319-330.
[Vibert 2008] Vibert, Y.M.; Ashraf, Q.M.; Mishra, O.P.; Delivoria-Papadopoulos, M. Mechanism of Ca2+-influx and Ca2+/calmodulin-dependent protein kinase IV activity during in utero hypoxia in cerebral cortical neuronal nuclei of the guinea pig fetus at term (2008), Neurosci. Lett., 440, 227-231.
[Skibinska-Kijek 2008] Skibinska-Kijek, A.; Radwanska, A.; Kossut, M. Alpha calcium/calmodulin dependent protein kinase II in learning-dependent plasticity of mouse somatosensory cortex (2008), Neuroscience, 151, 750-757.
[Zhang 2008] Zhang, G.R.; Cheng, X.R.; Zhou, W.X.; Zhang, Y.X. Age-related expression of calcium/calmodulin-dependent protein kinase II A in the hippocampus and cerebral cortex of SAMP8 mice is modulated by anti-Alzheimers disease drugs (2008), Neuroscience, 159, 308-315.
[Jiang 2008] Jiang, X.; Lautermilch, N.J.; Watari, H.; Westenbroek, R.E.; Scheuer, T.; Catterall, W.A. Modulation of CaV2.1 channels by Ca2+/calmodulin-dependent protein kinase II bound to the C-terminal domain (2008), Proc. Natl. Acad. Sci. USA, 105, 341-346.
[Deguchi 2008] Deguchi, A.; Hata, M.; Uhara, T.; Yamauchi, T. Domain structure responsible for the different properties between alpha and beta Ca2+/calmodulin-dependent protein kinase II analyzed by their chimera enzymes (2008), Brain Res., 1238, 1-11.
[Aiba 2010] Aiba, T.; Hesketh, G.G.; Liu, T.; Carlisle, R.; Villa-Abrille, M.C.; ORourke, B.; Akar, F.G.; Tomaselli, G.F. Na+ channel regulation by Ca2+/calmodulin and Ca2+/calmodulin-dependent protein kinase II in guinea-pig ventricular myocytes (2010), Cardiovasc. Res., 85, 454-463.
[Monteiro 2008] Monteiro, P.; Gilot, D.; Langouet, S.; Fardel, O. Activation of the aryl hydrocarbon receptor by the calcium/calmodulin-dependent protein kinase kinase inhibitor 7-oxo-7H-benzimidazo[2,1-a]benz[de]isoquinoline-3-carboxylic acid (STO-609) (2008), Drug Metab. Dispos., 36, 2556-2563.
[Luo 2008] Luo, F.; Yang, C.; Chen, Y.; Shukla, P.; Tang, L.; Wang, L.X.; Wang, Z.J. Reversal of chronic inflammatory pain by acute inhibition of Ca2+/calmodulin-dependent protein kinase II (2008), J. Pharmacol. Exp. Ther., 325, 267-275.
[Chen 2009] Chen, Y.; Luo, F.; Yang, C.; Kirkmire, C.M.; Wang, Z.J. Acute inhibition of Ca2+/calmodulin-dependent protein kinase II reverses experimental neuropathic pain in mice (2009), J. Pharmacol. Exp. Ther., 330, 650-659.
[Matsumoto 2008b] Matsumoto, S.; Murozono, M.; Nagaoka, D.; Matsuoka, S.; Takeda, A.; Narita, H.; Watanabe, S.; Isshiki, A.; Watanabe, Y. Isoflurane inhibits protein kinase Cgamma and calcium/calmodulin dependent protein kinase ii-alpha translocation to synaptic membranes in ischemic mice brains (2008), Neurochem. Res., 33, 2302-2309.
[Coultrap 2010] Coultrap, S.J.; Buard, I.; Kulbe, J.R.; DellAcqua, M.L.; Bayer, K.U. CaMKII autonomy is substrate-dependent and further stimulated by Ca2+/calmodulin (2010), J. Biol. Chem., 285, 17930-17937.
[Kumar 2014] Kumar, R.; Tamuli, R. Calcium/calmodulin-dependent kinases are involved in growth, thermotolerance, oxidative stress survival, and fertility in Neurospora crassa (2014), Arch. Microbiol., 196, 295-305.
[Naz 2016a] Naz, H.; Shahbaaz, M.; Bisetty, K.; Islam, A.; Ahmad, F.; Hassan, M.I. Effect of pH on the structure, function, and stability of human calcium/calmodulin-dependent protein kinase IV: combined spectroscopic and MD simulation studies (2016), Biochem. Cell Biol., 94, 221-228.
[Medvedev 2014] Medvedev, S.; Stein, P.; Schultz, R.M. Specificity of calcium/calmodulin-dependent protein kinases in mouse egg activation (2014), Cell Cycle, 13, 1482-1488.
[Fischer 2013] Fischer, T.H.; Herting, J.; Tirilomis, T.; Renner, A.; Neef, S.; Toischer, K.; Ellenberger, D.; Foerster, A.; Schmitto, J.D.; Gummert, J.; Schoendube, F.A.; Hasenfuss, G.; Maier, L.S.; Sossalla, S. Ca2+/calmodulin-dependent protein kinase II and protein kinase A differentially regulate sarcoplasmic reticulum Ca2+ leak in human cardiac pathology (2013), Circulation, 128, 970-981.
[Magupalli 2013] Magupalli, V.; Mochida, S.; Yan, J.; Jiang, X.; Westenbroek, R.; Nairn, A.; Scheuer, T.; Catterall, W. Ca2+-independent activation of Ca2+/Calmodulin-dependent protein kinase II bound to the C-terminal domain of CaV2.1 calcium channels (2013), J. Biol. Chem., 288, 4637-4648.
[Coultrap 2014] Coultrap, S.J.; Bayer, K.U. Nitric oxide induces Ca2+-independent activity of the Ca2+/calmodulin-dependent protein kinase II (CaMKII) (2014), J. Biol. Chem., 289, 19458-19465.
[Bele 2016] Bele, T.; Fabbretti, E. The scaffold protein calcium/calmodulin-dependent serine protein kinase controls ATP release in sensory ganglia upon P2X3 receptor activation and is part of an ATP keeper complex (2016), J. Neurochem., 138, 587-597.
[Miller 2013] Miller, J.B.; Pratap, A.; Miyahara, A.; Zhou, L.; Bornemann, S.; Morris, R.J.; Oldroyd, G.E. Calcium/calmodulin-dependent protein kinase is negatively and positively regulated by calcium, providing a mechanism for decoding calcium responses during symbiosis signaling (2013), Plant Cell, 25, 5053-5066.
[Kool 2016] Kool, M.; Van De Bree, J.; Bodde, H.; Elgersma, Y.; Van Woerden, G. The molecular, temporal and region-specific requirements of the beta isoform of calcium/calmodulin-dependent protein kinase type 2 (CAMK2B) in mouse locomotion (2016), Sci. Rep., 6, 26989.